Relations of Homo sapiens GPRASP3 in Comparative Toxicogenomics Database, through Pathway Commons
Pathway Commons computed the links between genes from records about chemicals. Many just mean that two genes share a chemical or a treatment in the cited papers.

GPRASP3 has its expression controlled by NOG [PMID 27188386].
GPRASP3 is affected by 17beta-estradiol [PMID 31614463]; CGP 52608 [PMID 28238834]; acrylamide [PMID 32763439]; all-trans-retinoic acid [PMID 21934132]; benzo[a]pyrene [PMID 20106945, 27901495]; bisphenol A [PMID 31601247]; cadmium atom [PMID 35301059]; cyclosporin A [PMID 20106945, 25562108, 27989131]; dorsomorphin [PMID 27188386]; formaldehyde [PMID 23649840]; methyl methanesulfonate [PMID 23649840]; phenylmercury acetate [PMID 26272509, 27188386]; sodium arsenite [PMID 25879800]; sunitinib [PMID 31533062]; trichostatin A [PMID 24935251]; tris(2-butoxyethyl) phosphate [PMID 29024780]; valproic acid [PMID 23179753, 24383497, 24935251, 27188386, 28001369, 29154799].
GPRASP3 is in a complex with RORA.